MNXR203633: reaction in the MetaNetX namespace

Reaction: reduced [NADPH--hemoprotein reductase] + 2alpha-hydroxyisomotiol + O2 = oxidized [NADPH--hemoprotein reductase] + 2alpha,19beta-dihydroxyisomotiol + H2O
Not balanced or not checked.

The same reaction in each source database:
- Rhea 82763: 2alpha-hydroxyisomotiol + reduced [NADPH--hemoprotein reductase] + O2 = 2alpha,19beta-dihydroxyisomotiol + oxidized [NADPH--hemoprotein reductase] + H2O + H(+)
